ZNF133: pathway-derived functional interactions
Reactome functional interaction network. Organism: Homo sapiens.

- ZNF133 is acted on by [expression control] ATF3, SIX5.